Type: metabolite

Targets:
- Kir6.1 [Kcnj8] (activator, agonist; mouse; PMID 9130167)
- Kir6.1 [Kcnj8] (gating inhibitor, antagonist; mouse; PMID 9130167)
- P2Y4 receptor [P2RY4] (agonist, partial agonist; pEC50 5.2; human; PMID 10779375)
- P2Y4 receptor [P2ry4] (agonist, partial agonist; pEC50 5.6; rat; PMID 10779375)

Ligand: guanosine-5'-triphosphate